Schematic Representation of DDR1-collagen signaling pathway in cancer
PMC6363035

Possible Homo sapiens genes, matched automatically to the figure's text: TM4SF1, SRC, RPS6, HES1, STAT3, MT-CO2, CDH2
